A KEGG ortholog group

[Pathways]
Quorum sensing (map02024)

Name of this ortholog: regulatory protein
KEGG ortholog K20381
Symbol: traE1

[References]
Pontius LT and Clewell DB. Conjugative transfer of Enterococcus faecalis plasmid pAD1: nucleotide sequence and transcriptional fusion analysis of a region involved in positive regulation. J Bacteriol 174:3152-60 (1992) PMID:1315730
